FGFR1OP/CEP350
Type: complex
Organism: Homo sapiens
Identifier: SIGNOR-C52
Members: CEP43, CEP350

Curated causal relations that act on it:
1. CEP350 (Centrosome-associated protein 350) is a component of FGFR1OP/CEP350 (complex).
  Evidence (PMID 16314388; Homo sapiens): Here we show that cap350 and fop (fgfr1 oncogene partner) form a centrosomal complex required for mt anchoring.
2. CEP43 (Centrosomal protein 43) is a component of FGFR1OP/CEP350 (complex).
  Evidence (PMID 16314388; Homo sapiens): Here we show that cap350 and fop (fgfr1 oncogene partner) form a centrosomal complex required for mt anchoring.